Protein: Cadps (calcium dependent secretion activator)
Species: Rattus norvegicus
Database: PhosphoSitePlus regulatory sites
Protein type: Vesicle
UniProt: Q62717

Modified sites with a known effect (3):
- S5 phosphorylation: ___MLDPsSSEEESD | function: activity, induced | process: exocytosis, altered | PMID 19460754
- S6 phosphorylation: __MLDPSsSEEESDE | function: activity, induced | process: exocytosis, altered | PMID 19460754
- S7 phosphorylation: _MLDPSSsEEESDEI | function: activity, induced | process: exocytosis, altered | PMID 19460754
